MNXR174437: ScpB

Reaction: a cleaved C5a anaphylatoxin (inactivated) (MNXM19449) = C5a anaphylatoxin (MNXM8880)
Not balanced or not checked.
EC numbers: 3.4.21.110 (C5a peptidase)

The same reaction in each source database:
- ModelSEED rxn18082 (ScpB; 3.4.21.110-RXN.c; C5a peptidase; SCPA; ScpA; streptococcal C5a peptidase): MONOMER-12980 = MONOMER-12982
